A compound

## Properties
Formula: C13H12O4S
Exact mass: 264.0456
Mol weight: 264.30

## Reactions
(1R)-Glutathionyl-(2R)-hydroxy-1,2-dihydronaphthalene <=> this compound (R07007)

## Pathways
Metabolism of xenobiotics by cytochrome P450 (map00980)

Name of this compound: (1R,2R)-3-[(1,2-Dihydro-2-hydroxy-1-naphthalenyl)thio]-2-oxopropanoic acid
KEGG compound C14799

## Cross-references
PubChem: 17395797
ChEBI: 33997
NIKKAJI: J2.789.421F
